Pathway figure: Rho-associated salt-sensitive hypertension in vascular smooth muscle cells (VSMCs) and representative vasoactive peptide coupling to G-protein-coupled receptors (GPCRs) Gq/11 and G12/13
Paper: Role of Rho in Salt-Sensitive Hypertension. Wakako Kawarazaki, et al. Int J Mol Sci. 2021 Mar;22(6):2958. PMC8001214, F1
Possible Mus musculus genes, matched automatically to the figure's text: tp, Rhoa, pc, pk

Caption: Mechanism of Rho-associated salt-sensitive hypertension in vascular smooth muscle cells (VSMCs) and representative vasoactive peptide coupling to G-protein-coupled receptors (GPCRs) Gq/11 and G12/13. There are three mechanisms of Rho-associated salt-sensitive hypertension in VSMCs. These include the stimulation of VSMCs by increased responsible vasoconstrictors such as angiotensin II (Ang II), endothelin-1 (ET-1), and thromboxane A2 (TXA2) in the blood (★1), abnormal activations of Rho-guanine nucleotide exchange factors (GEFs) (★2), and aberrant activation of Rho/Rho-associated protein kinase (ROCK) by, for example, Wnt noncanonical pathway in aging (★3). These, via Ca2+ influx into the cells (★1) and increased Ca2+ sensitivity (★1–3), induce VSMCs contraction and increase vasoconstriction, which increases peripheral vascular resistance and decreases renal blood flow, resulting in salt-sensitive hypertension. In VSMC, phosphorylation of myosin light chains (MLCs) is induced by two mechanisms, intracellular Ca2+ entry and Ca2+ sensitivity. While MLC is phosphorylated by Ca2+/calmodulin-dependent MLC kinase (MLCK), it is dephosphorylated by Ca2+-independent MLC phosphatase (MLCP) []. The receptors binding vasoactive peptides including norepinephrine, acetylcholine, serotonin, Ang II, ET-1, and TXA2 are coupled to GPCRs Gq and G11, and the subsequent stimulation of phospholipase C (PLC)-β and generation of diacylglycerol (DAG) and protein kinase C (PKC) activates numerous plasma membrane Ca2+ channels and promotes calcium influx resulting in the Ca2+/calmodulin-dependent activation of MLCK []. Stimulated PLC-β also stimulates the second messenger inositol triphosphatase (IP3) and induces the intracellular Ca2+ release from the sarcoplasmic reticulum (SR). The receptors of vasoconstrictors such as Ang II, ET-1, and TXA2 are coupled to G12 and G13 to activate the Rho-associated protein kinase (ROCK) pathway, resulting in the inhibition of myosin phosphatase [,]. G12- and G13-mediated activation of RhoA is induced by a subgroup of Rho GEFs, which are activated directly through the interaction with Gα12 and Gα13 []. GEFs promote the exchange of guanosine diphosphate (GDP) to guanosine triphosphatase (GTP). The inactivation of the GTPase is induced by the GTPase-activating proteins (GAPs). Rho GDP-dissociation inhibitor (GDI) inhibits dissociation of GDP from Rho and hydrolysis of GTP by GAP and keeps Rho in an inactive state []. In the Ca2+ sensitization of myosin phosphorylation, Rho activates ROCK, and ROCK stimulates phosphorylation of myosin phosphatase target subunit 1 (MYPT1), a regulatory subunit of MLCP. Phosphorylation of MYPT1 inhibits the binding of MLCP to MLC and sustains MLCP phosphorylation to promote contraction. ROCK also inhibits MLCP by phosphorylating the C-kinase-enhancing protein phosphatase 1 inhibitor molecular weight 17 kDa (CPI-17), a smooth muscle-specific inhibitor of MLCP that is activated via the DAG-PLC-PKC pathway [].
